huperzine A
Bos taurus, Comparative Toxicogenomics Database, MeSH C050426

Interactions in context:
- huperzine A inhibits the reaction [ACHE protein results in increased hydrolysis of Butyrylthiocholine] (PMID 22407886)
